Category: Amphetamine Abuse
Organism: Homo sapiens
Source: DisGeNet, disease

Members (74):
- ACHE, ACSL6, ADORA2A, AK5, AKT1, AOAH, ARRB2, ASTN2, BDNF, CCHCR1, CD55, CDH13, COL28A1, COMT, CSMD1, CUBN, CYP2D6, DCSTAMP, DRD1, DRD2, DRD3, DRD4, EPHX1, FHIT, FKBP15, FOS, GABRG2, GDNF, GRM2, GSTM1, GSTP1, GSTT1, HS3ST4, HTR1B, HTR3A, HTR6, LARGE1, LINGO2, MAP2K5, MTARC1, MTARC2, MYO5B, NOS1, NPY1R, NRG1, OPRM1, PCOLCE2, PDE4B, PDE4D, PDE6C
- PDYN, PICK1, PLAT, POU5F1, PRDM2, PRKG1, PROKR2, PSD3, RALY, RAPGEF5, RELA, RGS17, SERPINA5, SGCZ, SH3RF3, SLC6A3, SLC6A4, SLC6A9, SMYD3, SNCA, TRPM3, USP48, ZNF385D, ZNF423